# MMP24
Organism: Homo sapiens
Identifier: Q9Y5R2
Protein name: Matrix metalloproteinase-24

Regulation collected from pathway and interaction resources:
- KISS1 (Metastasis-suppressor KiSS-1) acts on MMP24 [CellTalkDB, Fantom5, HPRD, Ramilowski2015, connectomeDB2020, iTALK; PMID 12879005]
- Signalling regulators without a cited paper, each activates MMP24: APBA3 [Wang]; GNAI1 [KEGG]
- hsa-miR-29b targets the mRNA of MMP24 [miRTarBase; PMID 21305051]
- hsa-miR-29c targets the mRNA of MMP24 [miRTarBase; PMID 21305051]

Intercellular roles and location: cell surface, cell surface enzyme, cell surface peptidase, ecm, ecm regulator, intracellular, plasma membrane, plasma membrane transmembrane, secreted, transmembrane, transmembrane predicted